ATP-dependent RNA helicase DQX1 (gene DQX1, UniProt Q8TE96, HMDBP11719, locus 2p13.1); also called DEAQ box polypeptide 1

Organism: Homo sapiens

Associated metabolites:
Adenosine triphosphate; Water; ADP; Phosphate

Gene Ontology:
Cellular component: nucleus
Molecular function: helicase activity; nucleic acid binding; ATP binding